Organism: Escherichia coli K-12 MG1655
EC: 1.2.4.1
General function: Involved in oxidoreductase activity
Specific function: The pyruvate dehydrogenase complex catalyzes the overall conversion of pyruvate to acetyl-CoA and CO(2). It contains multiple copies of three enzymatic components:pyruvate dehydrogenase (E1), dihydrolipoamide acetyltransferase (E2) and lipoamide dehydrogenase (E3)

Reactions
Pyruvic acid + Enzyme N6-(lipoyl)lysine <=> [Dihydrolipoyllysine-residue acetyltransferase] S-acetyldihydrolipoyllysine + Carbon dioxide
Pyruvic acid + a [pyruvate dehydrogenase E2 protein] N6-lipoyl-L-lysine + Hydrogen ion => a [pyruvate dehydrogenase E2 protein] N6-S-acetyldihydrolipoyl-L-lysine + Carbon dioxide
Pyruvic acid + [dihydrolipoyllysine-residue acetyltransferase] lipoyllysine => [dihydrolipoyllysine-residue acetyltransferase] S-acetyldihydrolipoyllysine + Carbon dioxide

Pathways
pyruvate decarboxylation to acetyl CoA (PW002083)

Metabolites
Acetyl-CoA; Carbon dioxide; Coenzyme A; Hydrogen ion; NAD; NADH; Pyruvic acid; Thiamine pyrophosphate

Gene Ontology
Function: catalytic activity; oxidoreductase activity
Process: metabolic process; oxidation reduction

References
PMID 11955070, PMID 9278503, PMID 8202364, PMID 16738553, PMID 8262214, PMID 9298646, PMID 6343085, PMID 18723842

Protein: Pyruvate dehydrogenase E1 component (aceE, b0114, UniProt P0AFG8)